Ipratropium
Rattus norvegicus, Comparative Toxicogenomics Database, MeSH D009241

Ipratropium results in increased cleavage of protein:
- Casp3 (PMID 24431217)

Interactions in context:
- Ipratropium promotes the reaction [Formoterol Fumarate inhibits the reaction [Cadmium results in increased activity of MMP9 protein]] (PMID 20826145)

Effects on cell and tissue processes:
- Ipratropium results in increased positive regulation of apoptotic process, in Heart Ventricles, Myocytes, Cardiac (PMID 24431217)
- Ipratropium results in increased positive regulation of necrotic cell death, in Heart Ventricles, Myocytes, Cardiac (PMID 24431217)
